# HEM skeletal dysplasia
KEGG disease H00447
Also called: Greenberg dysplasia
Category: Congenital malformation

Hydrops ectopic calcification-moth-eaten (HEM) or Greenberg skeletal dysplasia is a lethal chondrodystrophy characterized by fetal hydrops, short limbs, and abnormal chondro-osseous calcification. It is inherited as an autosomal recessive trait. Homozygous mutation in LBR is the cause of HEM/Greenberg skeletal dysplasia.

[Genes]
- (GRBGD) LBR (lamin B receptor)

[Pathways]
- Steroid biosynthesis (hsa00100)

[Networks]
- Cholesterol biosynthesis (nt06034)

[Classification]
- Human diseases in ICD-11 classification > 20 Developmental anomalies > Multiple developmental anomalies or syndromes > LD24  Syndromes with skeletal anomalies as a major feature
- Pathway-based classification of diseases > Lipid/glycolipid metabolism > nt06034  Cholesterol biosynthesis

[Cross-references]
- ICD-11: LD24.04
- ICD-10: Q78.8
- MeSH: C535858
- OMIM: 215140

[References]
- Worman HJ and Bonne G. "Laminopathies": a wide spectrum of human diseases. Exp Cell Res 313:2121-33 (2007) doi:10.1016/j.yexcr.2007.03.028
- Waterham HR et al. Autosomal recessive HEM/Greenberg skeletal dysplasia is caused by 3 beta-hydroxysterol delta 14-reductase deficiency due to mutations in the lamin B receptor gene. Am J Hum Genet 72:1013-7 (2003) PMID:12618959 [GRBGD]
